Candidate Homo sapiens genes, from OCR of the figure and alias matching: LBP, PAK1, SRF, ELK1
Candidate Mus musculus genes, from OCR of the figure and alias matching: Lbp, ras, Pak1, Srf, Atf1, Elk1, Atf2

Caption: Graphical representations of LPS-stimulated MAPK signaling pathway and comparison of the gene-perturbation induced by the treatments (A) TNF-α challenge without α-tocopherol pre-treatment, and (B) TNF-α challenge with α-tocopherol pre-treatment respectively.Notes: Red-notes and green-notes indicate up- and down-regulated genes, respectively. For simplicity, α-tocopherol treatment is not shown.
Paper: Alpha-Tocopherol Alters Transcription Activities that Modulates Tumor Necrosis Factor Alpha (TNF-α) Induced Inflammatory Response in Bovine Cells. Cong-Jun Li, et al. Gene Regul Syst Bio. 2012;6:1-14. PMC3256998, F6
Pathway figure: Alpha-Tocopherol Alters Transcription Activities that Modulates Tumor Necrosis Factor Alpha (TNFA) Induced Inflammatory Response in Bovine Cells
